EC 3.2.1.142: limit dextrinase (BRENDA) (part 2 of 2)
Reaction: hydrolysis of (1->6)-alpha-D-glucosidic linkages in alpha- and beta-limit dextrins of amylopectin and glycogen, and in amylopectin and pullulan

Application:
- analysis (assay for limit dextrinase activity using a chromogenic assay. The assay utilizes a small soluble chromogenic substrate which is hydrolyzed selectively by limit dextrinase in a coupled assay to release the chromophore 2-chloro-4-nitrophenol. The results obtained are comparable with the results obtained from a commercially available assay. The improved assay uses a soluble substrate, being suited for high-throughput screening); Hordeum vulgare [Bojstrup 2015]
- analysis (methods for a rapid and cost efficient assay of both beta-amylase and limit dextrinase thermostability); Hordeum vulgare [Evans 2010]
- analysis (substrate 4,6-O-benzylidene-2-chloro-4-nitrophenyl-beta-63-alpha-D-maltotriosyl-maltotrioside (BzCNPG3G3, Hexachrom) is not susceptible to transglycosylation and serves amiably as a routine quantitative assay tool with the potential to run kinetic assays due to the low pKa (about 5.5) of the chromogenic moiety. Substrate 4,6-O-benzylidene-4-methylumbelliferyl-beta-63-alpha-D-maltotriosyl-maltotrioside (BzMUG3G3, Hexafluor) is susceptible to transglycosylation. Both substrates are applicable to industrial standard assays); Oryza sativa [Mangan 2015]
- brewing (the enzyme bound to the limit dextrinase inhibitor is a limiting factor for complete starch digestion during brewing); Hordeum vulgare [Gous 2017]
- food industry (limit dextrinase activity is of particular importance for the brewing industry as the branched dextrins produced after the action of alpha-amylase on starch are not fermentable and represent a loss of potential ethanol production); Hordeum vulgare [Shahpiri 2015]
- food industry (limit dextrinase is a unique debranching enzyme involved in starch mobilization of barley grains during malting, and closely related to malt quality); Hordeum vulgare [Jin 2013]
- food industry (the enzyme is used in brewing and malting, the enzyme is limited for starch degradation due to its thermolability during kilning at 70°C, overview); Hordeum vulgare [Henson 2014]
- food industry (the prediction of malt fermentability is achieved by both forward step-wise multi-linear regression and the partial least squares multivariate model development methods. Both methods produce similar identifications of the parameters predicting wort fermentability at similar levels of predictive power. Both models are substantially better at predicting fermentability than the traditional use of diastatic power on its own. Limit dextrinase thermostability is not a substantial predictor of fermentability, presumably due to its negative correlation with total limit dextrinase activity. The application of these insights in the malting and brewing industries is expected to result in substantial improvements in brewing consistency and enable more specific quality targets for barley breeders progeny selection cut-off limits to be more precisely defined); Hordeum vulgare [Evans 2010]
- food industry the enzyme is important for malting, influence of kilning on the enzyme activity, process optimization overview; Eragrostis tef [Gebremariam 2013]
- synthesis (expression of the limit dextrinase encoding gene fragment without signal peptide, with the Saccharomyces cerevisiae alpha-factor secretion signal under control of the alcohol oxidase 1 promoter, in Pichia pastoris leads to highly active barley limit dextrinase secreted during high cell-density fermentation. Optimization of a fedbatch fermentation procedure enables efficient production in a 5-l bioreactor, yielding 34 mg homogenous enzyme with 84% recovery); Hordeum vulgare [Vester-Christensen 2010a]

Names used:
- Ask; Anoxybacillus sp. [Kahar 2016]
- GH13 12-14; Klebsiella pneumoniae [Moller 2016]
- HvLD99; Hordeum vulgare [Moller 2015a, Moller 2015b]
- limit dextrinase; Klebsiella pneumoniae [Moller 2016]
- Pul3YH5; Exiguobacterium acetylicum, Hordeum vulgare [Qiao 2015, Siapush 2017]
- PULI; Klebsiella pneumoniae [Moller 2016]
- pullulanase; Hordeum vulgare [Siapush 2017]
- pullulanase type I; Klebsiella pneumoniae [Moller 2016]
- starch-debranching enzyme; Hordeum vulgare [Moeller 2012]

Organism:
- DZ-Cr-387; Eragrostis tef [Gebremariam 2013]

Temperature Range [°C]:
- 30 70 enzyme activity during kilning at different temperatures, first-order rate constants, overview; Eragrostis tef [Gebremariam 2013]

Temperature Stability [°C]:
- 30 70 enzyme activity during kilning at different temperatures, first-order rate constants, overview. the enzyme is stable up to 50°C for 40 h, increases in activity at 30°C for 30 h, and loses activity at 70°C; Eragrostis tef [Gebremariam 2013]

References:
[Evans 2010] Evans, D.; Dambergs, R.; Ratkowsky, D.; Li, C.; Harasymow, S.; Roumeliotis, S.; Eglinton, J. Refining the prediction of potential malt fermentability by including an assessment of limit dextrinase thermostability and additional measures of malt modification, using two different methods for multivariate model development (2010), J. Inst. Brew., 116, 86-96.
[Vester-Christensen 2010a] Vester-Christensen, M.B.; Hachem, M.A.; Naested, H.; Svensson, B. Secretory expression of functional barley limit dextrinase by Pichia pastoris using high cell-density fermentation (2010), Protein Expr. Purif., 69, 112-119.
[Moeller 2012] Moeller, M.S.; Abou Hachem, M.; Svensson, B.; Henriksen, A. Structure of the starch-debranching enzyme barley limit dextrinase reveals homology of the N-terminal domain to CBM21 (2012), Acta Crystallogr. Sect. F, 68, 1008-1012.
[Jin 2013] Jin, X.; Cai, S.; Ye, L.; Chen, Z.; Zhou, M.; Zhang, G. Association of HvLDI with limit dextrinase activity and malt quality in barley (2013), Biotechnol. Lett., 35, 639-645.
[Gebremariam 2013] Gebremariam, M.; Zarnkow, M.; Becker, T. Effect of drying temperature and time on alpha-amylase, beta-amylase, limit dextrinase activities and dimethyl sulphide level of teff (Eragrostis tef) malt (2013), Food Bioproc. Technol., 6, 3462-3472.
[Henson 2014] Henson, C.; Duke, S.; Vinje, M. A comparison of barley malt amylolytic enzyme thermostabilities and wort sugars produced during mashing (2014), J. Am. Soc. Brew. Chem., 72, 51-65.
[Shahpiri 2015] Shahpiri, A.; Talaei, N.; Finnie, C. Spatio-temporal appearance of alpha-amylase and limit dextrinase in barley aleurone layer in response to gibberellic acid, abscisic acid and salicylic acid (2015), J. Sci. Food Agric., 95, 141-147.
[Kahar 2016] Kahar, U.M.; Ng, C.L.; Chan, K.G.; Goh, K.M. Characterization of a type I pullulanase from Anoxybacillus sp. SK3-4 reveals an unusual substrate hydrolysis (2016), Appl. Microbiol. Biotechnol., 100, 6291-6307.
[Bojstrup 2015] Bojstrup, M.; Marri, L.; Lok, F.; Hindsgaul, O. A chromogenic assay suitable for high-throughput determination of limit dextrinase activity in barley malt extracts (2015), J. Agric. Food Chem., 63, 10873-10878.
[Moller 2015a] Moller, M.S.; Vester-Christensen, M.B.; Jensen, J.M.; Hachem, M.A.; Henriksen, A.; Svensson, B. Crystal structure of barley limit dextrinase-limit dextrinase inhibitor (LD-LDI) complex reveals insights into mechanism and diversity of cereal type inhibitors (2015), J. Biol. Chem., 290, 12614-12629.
[Mangan 2015] Mangan, D.; McCleary, B.; Cornaggia, C.; Ivory, R.; Rooney, E.; McKie, V. Colourimetric and fluorimetric substrates for the assay of limit dextrinase (2015), J. Cereal Sci., 62, 50-57.
[Moller 2015b] Moller, M.S.; Windahl, M.S.; Sim, L.; Bojstrup, M.; Abou Hachem, M.; Hindsgaul, O.; Palcic, M.; Svensson, B.; Henriksen, A. Oligosaccharide and substrate binding in the starch debranching enzyme barley limit dextrinase (2015), J. Mol. Biol., 427, 1263-1277.
[Qiao 2015] Qiao, Y.; Peng, Q.; Yan, J.; Wang, H.; Ding, H.; Shi, B. Gene cloning and enzymatic characterization of alkali-tolerant type I pullulanase from Exiguobacterium acetylicum (2015), Lett. Appl. Microbiol., 60, 52-59.
[Siapush 2017] Siapush, S.; Shahpiri, A. Ethephon advances the release time of limit dextrinase from gibberellic acid-treated aleurone layer (2017), Biocatal. Agricult. Biotechnol., 9, 174-176 .
[Moller 2016] Moller, M.S.; Henriksen, A.; Svensson, B. Structure and function of alpha-glucan debranching enzymes (2016), Cell. Mol. Life Sci., 73, 2619-2641 .
[Gous 2017] Gous, P.; Fox, G. Review Amylopectin synthesis and hydrolysis – Understanding isoamylase and limit dextrinase and their impact on starch structure on barley (Hordeum vulgare) quality (2017), Trends Food Sci. Technol., 62, 23-32 .